NAB2: innate immunity interactions
Curated in InnateDB. Organism: Homo sapiens.

AES interacts with NAB2 (physical association). two hybrid, PMID 25416956
NAB2 interacts with EGR1 (physical association; NAB2 dna). unspecified method, PMID 16260776; chromatin immunoprecipitation assay, monocyte, peripheral blood, PMID 19374776; chromatin immunoprecipitation assay, lymphocyte, chronic myeloid leukemia cell line, PMID 20690147